Caption: A. Proposed biosynthetic pathway of firefly luciferin (I) from p-benzoquinone and two ʟ-cysteines in an adult lantern, and the luminescence reaction of luciferin with firefly luciferase, followed by the formation of 2-cyano-6-hydroxybenzothiazole (III) from oxyluciferin (II). B. Stable isotope-labeled ʟ-cysteines used in the experiments. Asterisk indicates the position of a 13C atom. C. Preparation of p-[D4]-benzoquinone from 1,4-[D6]-hydroquinone by the oxidation reaction using silver oxide with H2O2.
Paper: Biosynthesis of Firefly Luciferin in Adult Lantern: Decarboxylation of ʟ-Cysteine is a Key Step for Benzothiazole Ring Formation in Firefly Luciferin Synthesis. Yuichi Oba, et al. PLoS One. 2013;8(12):e84023. PMC3877152, Figure 1
Pathway figure: Biosynthesis of Firefly Luciferin in Adult Lantern: Decarboxylation of ʟ-Cysteine is a Key Step for Benzothiazole Ring Formation in Firefly Luciferin Synthesis
